Atropine
Bovinae, Comparative Toxicogenomics Database, MeSH D001285

Interactions in context:
- [diacetylmonoxime co-treated with Atropine] inhibits the reaction [Dichlorvos results in decreased activity of ACHE protein] (PMID 1609489)
